Glycine and serine metabolism

Organism: Cryptosporidium hominis TU502
Source: Library of Apicomplexan Metabolic Pathways (LAMP)

Enzymes:
- Serine hydroxymethyltransferase; EC Number: 2.1.2.1; Gene id: Chro.80302
- Serine hydroxymethyltransferase; EC Number: 2.1.2.1; Gene id: Chro.80306
- Serine-tRNA ligase; EC Number: 6.1.1.11; Gene id: Chro.80542
- Glycine-tRNA ligase; EC Number: 6.1.1.14; Gene id: Chro.80123
- other listed genes: Chro.trn006, Chro.trn033, Chro.trn043
- other listed genes: Chro.trn009, Chro.trn016, Chro.trn037
- other listed genes: Chro.trn042

Coccidians such as Toxoplasma gondii and Neospora caninum possesses the ability to synthesise glycine, serine and cysteine, whereas Cryptosporidia and Plasmodia can only synthesise glycine de novo and salvage serine and cysteine from hosts [1].
List of genes annotated as tRNA-Gly in C. hominis genome
List of genes annotated as tRNA-Ser in C. hominis genome

Sources and fates of metabolites:
- substrate Serine, from Host
- substrate Tetrahydrofolate, from Recycling of folate
- product 5,10-methylene tetrahydrofolate, used in Recycling of folate
